MNXR201069: reaction in the MetaNetX namespace

Reaction: (9Z,12Z,15Z)-octadecatrienoyl-CoA (MNXM1104785) + 1,2-dihexanoylglycerol (MNXM1129742) = 1,2-dihexanoyl-3-(9Z,12Z,15Z-octadecatrienoyl)-glycerol (MNXM1129752) + CoA (MNXM727276)
Mass and charge balanced.
Compounds:
- (9Z,12Z,15Z)-octadecatrienoyl-CoA (MNXM1104785; chebi:74034), C39H60N7O17P3S, charge -4, SMILES CC/C=C\C/C=C\C/C=C\CCCCCCCC(=O)SCCNC(=O)CCNC(=O)[C@H](O)C(C)(C)COP(=O)([O-])OP(=O)([O-])OC[C@H]1O[C@@H](N2C=NC3=C2N=CN=C3N)[C@H](O)[C@@H]1OP(=O)([O-])[O-]
- 1,2-dihexanoylglycerol (MNXM1129742; chebi:177077), C15H28O5, charge 0, SMILES CCCCCC(=O)OCC(CO)OC(=O)CCCCC
- 1,2-dihexanoyl-3-(9Z,12Z,15Z-octadecatrienoyl)-glycerol (MNXM1129752; chebi:177088), C33H56O6, charge 0, SMILES CC/C=C\C/C=C\C/C=C\CCCCCCCC(=O)OCC(COC(=O)CCCCC)OC(=O)CCCCC
- CoA (MNXM727276; chebi:57287), C21H32N7O16P3S, charge -4, SMILES CC(C)(COP(=O)([O-])OP(=O)([O-])OC[C@H]1O[C@@H](N2C=NC3=C2N=CN=C3N)[C@H](O)[C@@H]1OP(=O)([O-])[O-])[C@@H](O)C(=O)NCCC(=O)NCCS

The same reaction in each source database:
- Rhea 68216: 1,2-dihexanoylglycerol + (9Z,12Z,15Z)-octadecatrienoyl-CoA = 1,2-dihexanoyl-3-(9Z,12Z,15Z-octadecatrienoyl)-glycerol + CoA
